EpCAM-palmitoylated claudin7 complex in pancreatic cancer stem cells
Pancreatic cancer stem cell markers and exosomes - the incentive push. Sarah Heiler, et al. World J Gastroenterol. 2016 Jul 14;22(26):5971-6007. PMC4948278, F5

The EpCAM-palmitoylated claudin7 complex in pancreatic cancer stem cells. Upon palmitoylation the TJ protein cld7 becomes excluded from TJ and recruited into GEM, where it associates with monomeric EpC. Monomeric EpC becomes susceptible to GEM-located TACE and PSN2. EpICD associates with β-catenin and translocates to the nucleus acting as a cotranscription factor for c-myc, cyclinD1 and several EMT genes. The cld7-TACE-PSN2 complex also contributes to NOTCH cleavage. NICD contributes to HES activation, which inhibits Pten transcription. The palmitoylated cld7-uPAR association promotes integrin activation and transcription of EMT genes via ILK. Activation of the JNK pathway contributes to inhibition of Pten transcription. In Pa-CSC EpC becomes cleaved and involved in EMT gene transcription; palmitoylated cld7 additionally is engaged via Notch cleavage and integrin activation in apoptosis resistance. CSC: Cancer stem cells; GEM: Glycolipid-enriched microdomains; ILK: integrin-linked kinase; TJ: Tight junction; HSP: Heat shock protein; PKC: Phophokinase C; TACE: TNFα converting enzyme.

Text mining of the figure suggests these Homo sapiens genes: EPCAM, CD44, GEM, SRC, ILK, PTEN
